# kalirin
KEGG ortholog K15048
Symbol: KALRN
EC: 2.7.11.1

Diseases
Coronary artery disease (H01742)

Functional classification
KEGG Orthology (KO) > Brite Hierarchies > Protein families: metabolism > Protein kinases
KEGG Orthology (KO) > Brite Hierarchies > Protein families: genetic information processing > Membrane trafficking
KEGG Orthology (KO) > Brite Hierarchies > Protein families: signaling and cellular processes > Exosome
Enzymes > 2. Transferases > 2.7  Transferring phosphorus-containing groups > 2.7.11  Protein-serine/threonine kinases > 2.7.11.1  non-specific serine/threonine protein kinase
Protein kinases > Serine/threonine kinases: CAMK group > Trio family [OT]
Membrane trafficking > Others > Rho GTPase associated proteins > Rho guanine nucleotide exchange factors (GEFs)
Exosome > Exosomal proteins > Exosomal proteins of other body fluids (saliva and urine)

Genes in model organisms
Homo sapiens (human): KALRN
Mus musculus (house mouse): Kalrn
Rattus norvegicus (rat): Kalrn
Danio rerio (zebrafish): kalrna

Cross-references
GO: 0005089

References
Kawai T et al. Duet is a novel serine/threonine kinase with Dbl-Homology (DH) and Pleckstrin-Homology (PH) domains. Gene 227:249-55 (1999) doi:10.1016/S0378-1119(98)00605-2
